Organism: Homo sapiens
Category: Metabolite Pathway / Metabolic

## Summary
Metabolites of Template4MB1 are predicted with biotransformer.

## Proteins
Cytochrome P450 3A4 (CYP3A4, P08684)

## Compounds and other labels in the diagram
Liver

## References
PMID 35536252, PMID 11181494, PMID 3460094, PMID 3267210

Pathway: Lurasidone Predicted Metabolism Pathway (SMP0174771)